Enzyme: alpha-D-ribose-1-phosphate 5-kinase (ADP)
EC 2.7.1.212
Class: Transferases > Transferring phosphorus-containing groups > Phosphotransferases with an alcohol group as acceptor
Systematic name: ADP:alpha-D-ribose-1-phosphate 5-phosphotransferase

Reaction:
* ADP + alpha-D-ribose-1-phosphate = AMP + alpha-D-ribose 1,5-bisphosphate

Reactions in KEGG:
* ADP + alpha-D-Ribose 1-phosphate <=> AMP + D-Ribose 1,5-bisphosphate (R11535)

Substrates:
* ADP; alpha-D-ribose 1-phosphate

Products:
* AMP; alpha-D-ribose 1,5-bisphosphate

Pathways:
* Pentose phosphate pathway (map00030)
* Metabolic pathways (map01100)

Comment:
* The enzyme, characterized from the archaeon Thermococcus kodakarensis, participates in an archaeal pathway for nucleoside degradation.

Orthologs:
* alpha-D-ribose-1-phosphate 5-kinase (ADP) (K21056)

History:
* EC 2.7.1.212 created 2016

References:
* Aono R et al. A pentose bisphosphate pathway for nucleoside degradation in Archaea. Nat Chem Biol 11:355-60 (2015) PMID:25822915
